Main pathways showing the involvement of myo-Ins and D-chiro-Ins (DCI) upon endocrine signaling pathways in theca and granulosa cells within the ovary
Myo-Inositol and D-Chiro-Inositol as Modulators of Ovary Steroidogenesis: A Narrative Review. Mariano Bizzarri, et al. Nutrients. 2023 Apr;15(8). PMC10145676, F3

Main pathways showing the involvement of myo-Ins and D-chiro-Ins (DCI) upon endocrine signaling pathways in theca and granulosa cells within the ovary. Cyp-19A, aromatase; β-CAT, β-catenin; InsP3, inositol-e-phosphate; ER, endoplasmic reticulum; IP3R, InsP3-receptor; FSHr, FSH receptor; IPG, inositol phosphoglycan containing either D-chiro-Ins (P) or myo-Ins (A); IRS, insulin receptor substrate (IRS) proteins.

Automatic matches of the figure's words to Homo sapiens gene names (unchecked): CGA, LHB, IARS1, IRS1, IRS2, IRS4, ECI1, BRD2, FSHB, PIK3CA, PIK3CB, PIK3CD, PIK3CG, PIK3R3, PIK3R4, PIK3R5, PIK3R6, PIK3R1, PIK3R2, INS, FOXM1
